U6 snRNA m6A methyltransferase
KEGG ortholog K11393
Symbol: METTL16, METT10D
EC: 2.1.1.346

[Functional classification]
- KEGG Orthology (KO) > Brite Hierarchies > Protein families: genetic information processing > Messenger RNA biogenesis
- Enzymes > 2. Transferases > 2.1  Transferring one-carbon groups > 2.1.1  Methyltransferases > 2.1.1.346  U6 snRNA m6A methyltransferase
- Messenger RNA biogenesis > Eukaryotic type > mRNA processing factors > 3' end processing > N6-methyltransferase complex

[Genes in model organisms]
- Homo sapiens (human): METTL16
- Mus musculus (house mouse): Mettl16
- Drosophila melanogaster (fruit fly): CG7544
- Caenorhabditis elegans (nematode): mett-10
- Arabidopsis thaliana (thale cress): FIO1
- Rattus norvegicus (rat): Mettl16
- Danio rerio (zebrafish): mettl16
- Schizosaccharomyces pombe (fission yeast): mtl16
- Oryza sativa japonica (Japanese rice): 4328120

[Cross-references]
- GO: 0120048

[References]
- Dorsett M et al. METT-10, a putative methyltransferase, inhibits germ cell proliferative fate in Caenorhabditis elegans. Genetics 183:233-47 (2009) doi:10.1534/genetics.109.105270
- Bennetzen MV et al. Site-specific phosphorylation dynamics of the nuclear proteome during the DNA damage response. Mol Cell Proteomics 9:1314-23 (2010) doi:10.1074/mcp.M900616-MCP200
